TMSB10: innate immunity interactions
Curated in InnateDB. Organism: Homo sapiens.

ALAS1 interacts with TMSB10 (physical association). two hybrid, PMID 25416956